(6Z,9Z,12Z)-octadecatrienoate + H2O = (10S)-hydroxy-(6Z,12Z)-octadecadienoate
Rhea reaction RHEA:75775

Left side:
- (6Z,9Z,12Z)-octadecatrienoate [γ-linolenate]: CHEBI:32391; formula C18H29O2, charge -1; SMILES CCCCC/C=C\C/C=C\C/C=C\CCCCC(=O)[O-]
- H2O [water]: CHEBI:15377; formula H2O, charge 0; SMILES O
Right side:
- (10S)-hydroxy-(6Z,12Z)-octadecadienoate [10(S)-hydroxy-(6Z,12Z)-octadecadienoate(1−)]: CHEBI:194448; formula C18H31O3, charge -1; SMILES CCCCC/C=C\C[C@@H](O)CC/C=C\CCCCC(=O)[O-]
Reaction SMILES (left to right): CCCCC/C=C\C/C=C\C/C=C\CCCCC(=O)[O-].[H]O[H]>>CCCCC/C=C\C[C@@H](O)CC/C=C\CCCCC(=O)[O-]
Status: approved, chemically balanced.

Enzymes curated in Swiss-Prot (2 proteins, 2 organisms):
- Lactiplantibacillus plantarum (Lactobacillus plantarum): cla-hy, Linoleate hydratase (G9MAP1; physiological direction left-to-right and right-to-left; experimental; PMID:25476761)
- Macrococcoides caseolyticum (strain JCSC5402) (Macrococcus caseolyticus): MCCL_0076, Oleate hydratase (B9E972; physiological direction left-to-right; curator inference; PMID:22203098)

Literature: PMID:25476761
